cuminaldehyde
Stomoxys calcitrans, Comparative Toxicogenomics Database, MeSH C007165

Effects on cell and tissue processes:
- cuminaldehyde results in increased chemosensory behavior (PMID 23564737)
- cuminaldehyde results in decreased flight behavior (PMID 23564737)
- cuminaldehyde results in increased positive regulation of chemorepellent activity (PMID 23564737)
- cuminaldehyde results in decreased positive regulation of host-seeking behavior (PMID 23564737)
